Relations of Homo sapiens WDR81 in Comparative Toxicogenomics Database, through Pathway Commons

WDR81 is affected by 2,2',4,4'-Tetrabromodiphenyl ether [PMID 31675489]; 2,4,6-tribromophenol [PMID 31675489]; 2-palmitoylglycerol [PMID 37199045]; 3,3',5,5'-tetrabromobisphenol A [PMID 31675489]; Arsenic [PMID 25304211]; Copper [PMID 31162603]; FR900359 [PMID 37730182]; aristolochic acid A [PMID 33212167]; benzo[a]pyrene [PMID 27901495]; bisphenol A [PMID 29275510, 31601247, 31675489, 34585602]; chelator [PMID 31162603]; cisplatin [PMID 27392435]; coumarin [PMID 35688186]; dicrotophos [PMID 28302478]; dioxygen [PMID 25596134]; disodium selenite [PMID 18175754]; doxorubicin [PMID 29803840]; fulvestrant [PMID 31601247]; gallic acid [PMID 34408198]; ibuprofen [PMID 25596134]; ivermectin [PMID 32959892]; menadione [PMID 20044591]; paracetamol [PMID 21420995, 33387578]; sunitinib [PMID 31533062]; urethane [PMID 28818685].
WDR81 is affected by valproic acid [PMID 29154799].